EIF2AK3/PERK phosphorylates NFE2L2/NRF2 in response to unfolded protein response, preventing the ubiquitination of NFE2L2/NRF2 by KEAP1 (Human).
GO-CAM causal activity model. Organism: Homo sapiens.
Gene products: EIF2AK3, KEAP1, NFE2L2, RBX1

Activities in causal order:
1. protein serine/threonine kinase activity, enabled by EIF2AK3 [sequence similarity: GO_REF:0000024]
   input: NFE2L2 [GO_REF:0000024]
   part of: PERK-mediated unfolded protein response [PMID 10026192]
   removes input for (-) step 2 (KEAP1 ubiquitin-like ligase-substrate adaptor activity) [sequence similarity: GO_REF:0000024]
2. ubiquitin-like ligase-substrate adaptor activity, enabled by KEAP1 [direct assay: PMID 15601839]
   input: NFE2L2 [PMID 15601839]
   occurs in: cytoplasm [PMID 15601839]
   part of: proteasome-mediated ubiquitin-dependent protein catabolic process [PMID 15601839]
   directly positively regulates (+) step 3 (RBX1 ubiquitin protein ligase activity) [direct assay: PMID 15601839]
3. ubiquitin protein ligase activity, enabled by RBX1 [direct assay: PMID 15601839]
   input: NFE2L2 [PMID 15601839]
   occurs in: cytoplasm [PMID 27708159]
   part of: proteasome-mediated ubiquitin-dependent protein catabolic process [PMID 15601839]
   directly negatively regulates (-) step 4 (NFE2L2 DNA-binding transcription factor activity) [direct assay: PMID 15601839]
4. DNA-binding transcription factor activity, enabled by NFE2L2 [direct assay: PMID 20452972]
   occurs in: nucleus [PMID 15601839]
   part of: response to oxidative stress [PMID 36075446]